Complex: RAF1-CNK1 complex, RAS stimulated
Species: Homo sapiens
Database: CORUM
Description: The authors described that the interaction between the wild-type proteins of Raf and CNK was detectable but weak. Further they showed that coexpression of activated RasV12 enhanced the association between the two proteins, indicating that Raf-1 preactivated by RasV12 undergoes a conformational change that improves its binding to CNK1.
Functions: signaling
Cell line: HEK 293T cells
Purification: anti tag coimmunoprecipitation
Reference: PMID 15845549

Subunits (2):
- CNKSR1 (connector enhancer of kinase suppressor of Ras 1): Connector enhancer of kinase suppressor of ras 1
- RAF1 (Raf-1 proto-oncogene, serine/threonine kinase): RAF proto-oncogene serine/threonine-protein kinase
